EC 2.4.1.254: cyanidin-3-O-glucoside 2''-O-glucuronosyltransferase (BRENDA)
Reaction: UDP-alpha-D-glucuronate + cyanidin 3-O-beta-D-glucoside = UDP + cyanidin 3-O-(2-O-beta-D-glucuronosyl)-beta-D-glucoside
Class: Transferases > Glycosyltransferases > Hexosyltransferases
Synonyms: BpUGAT, BpUGT94B1, UDP-glucuronic acid:anthocyanidin 3-glucoside 2'-O-beta-glucuronosyltransferase, UDP-glucuronic acid:anthocyanin glucuronosyltransferase
KEGG pathways: Anthocyanin biosynthesis

Protein in Bellis perennis: UGAT (Q5NTH0) [Sawada 2005]; studied in [Osmani 2008]
Natural substrates and products in Bellis perennis: UDP-D-glucuronate + cyanidin 3-O-beta-D-glucoside -> UDP + cyanidin 3-O-(2-O-beta-D-glucuronosyl)-beta-D-glucoside (both cyanidin-3-O-6''-malonylglucoside and cyanidin 3-O-glucoside are good substrates, suggesting that these anthocyanins may serve as physiological glucuronosyl acceptors in the production of glucuronosylated anthocyanins that are the origin of the red coloration of flowers of Bellis perennis) [Sawada 2005]; UDP-D-glucuronate + cyanidin-3-O-(6-O-malonyl-beta-D-glucoside) -> UDP + cyanidin 3-O-(2-O-beta-D-glucuronosyl-6-O-malonyl-beta-D-glucoside) (both cyanidin-3-O-(6'-O-malonyl-beta-D-glucoside) and cyanidin 3-O-glucoside are good substrates, suggesting that these anthocyanins may serve as physiological glucuronosyl acceptors in the production of glucuronosylated anthocyanins that are the origin of the red coloration of flowers of Bellis perennis) [Sawada 2005]
Substrates and products in Bellis perennis: UDP-D-glucuronate + cyanidin 3-O-beta-D-glucoside -> UDP + cyanidin 3-O-(2-O-beta-D-glucuronosyl)-beta-D-glucoside (50% of the activity with cyanidin-3-O-glucoside. The enzyme is highly specific for cyanidin 3-O-glucosides and UDP-D-glucuronate. The relative activities for UDP-D-glucose and UDP-D-galactose are less than 0.1% of the activity for UDP-D-glucuronate. The enzyme shows low activity with delphinidin 3-O-glucoside and is shows no or negligible activity towards pelargonidin 3-O-glucoside,cyanidin 3-O-3'',6''-O-dimalonylglucoside, pelargonidin 3,5-O-diglucoside, pelargonidin 3-O-6''-O-malonylglucoside-5-O-glucoside, quercetin 3-O-glucoside, quercetin 3-O-6''-O-malonylglucoside, daidzin, genistin, daidzin, genistin, 7-O-6''-O-malonylglucosides of daidzein and genistein, cyanidin, quercetin, daidzein, genistein, p-nitrophenyl beta-D-glucopyranoside) [Sawada 2005]; UDP-D-glucuronate + cyanidin-3-O-(6-O-malonyl-beta-D-glucoside) -> UDP + cyanidin 3-O-(2-O-beta-D-glucuronosyl-6-O-malonyl-beta-D-glucoside) (50% of the activity with cyanidin-3-O-glucoside. The enzyme is highly specific for cyanidin 3-O-glucosides and UDP-D-glucuronate. The relative activities for UDP-D-glucose and UDP-D-galactose are less than 0.1% of the activity for UDP-D-glucuronate. The enzyme shows low activity with delphinidin 3-O-glucoside and it shows no or negligible activity towards pelargonidin 3-O-glucoside,cyanidin 3-O-3'',6''-O-dimalonylglucoside, pelargonidin 3,5-O-diglucoside, pelargonidin 3-O-6''-O-malonylglucoside-5-O-glucoside, quercetin 3-O-glucoside, quercetin 3-O-6''-O-malonylglucoside, daidzin, genistin, daidzin, genistin, 7-O-6''-O-malonylglucosides of daidzein and genistein, cyanidin, quercetin, daidzein, genistein, p-nitrophenyl beta-D-glucopyranoside) [Sawada 2005]; UDP-beta-D-glucuronate + cyanidin 3-O-beta-D-glucoside -> UDP + cyanidin 3-O-beta-(2-O-beta-D-glucuronosyl)-beta-D-glucoside (highly specific with respect to the sugar donor UDP-GlcUA. Activity with other activated sugars such as UDP-Glc, UDP-Gal, and UDP-Xyl is very low. Wild-type enzyme activity toward delphinidin-3-O-glucoside is only 5% to 10% of the activity with cyanidin 3-O-beta-D-glucoside. A few specific amino acid residues as well as the overall size and shape of the acceptor pocket define substrate specificity) [Osmani 2008]
Inhibitors (-) in Bellis perennis: Ca2+ (0.1 mM, 43% inhibition) [Sawada 2005]; Cd2+ (0.1 mM, 51% inhibition) [Sawada 2005]; Cu2+ (0.1 mM, complete inhibition. The observed enzyme inhibition by Cu2+ and Hg2+ may not solely be attributed to their effects on the enzyme itself because these heavy metal ions are known to destroy substrate anthocyanins) [Sawada 2005]; Fe2+ (0.1 mM, 64% inhibition) [Sawada 2005]; Hg2+ (0.1 mM, complete inhibition. The observed enzyme inhibition by Cu2+ and Hg2+ may not solely be attributed to their effects on the enzyme itself because these heavy metal ions are known to destroy substrate anthocyanins) [Sawada 2005]; no inhibition by 1 mM uridine, 1 mM glucose or 1 mM sodium malonate. The enzyme retains full activity after incubation with 1 mM diethyl pyxrocarbonate at pH 7.0, 20°C for 20 min [Sawada 2005]; NEM (5 mM, pH 7.0, 20°C, 20 min, complete inactivation) [Sawada 2005]; UDP (1 mM, complete inhibition) [Sawada 2005]; UMP (1 mM, 64% inhibition) [Sawada 2005]; UTP (1 mM, 91% inhibition) [Sawada 2005]
KM in Bellis perennis: 0.019 mM for cyanidin-3-O-(6-O-malonyl-beta-D-glucoside) (pH 7.0, native enzyme) [Sawada 2005]; 0.032 mM for cyanidin-3-O-(6-O-malonyl-beta-D-glucoside) (pH 7.0, recombinant enzyme) [Sawada 2005]; 0.085 mM for cyanidin 3-O-beta-D-glucoside (pH 7.0, cosubstrate: UDP-D-glucuronate, native enzyme) [Sawada 2005]; 0.211 mM for cyanidin 3-O-beta-D-glucoside (pH 7.0, cosubstrate: UDP-D-glucuronate, recombinant enzyme) [Sawada 2005]; 0.476 mM for UDP-D-glucuronate (pH 7.0, native enzyme) [Sawada 2005]; 0.497 mM for UDP-D-glucuronate (pH 7.0, recombinant enzyme) [Sawada 2005]; 0.8 mM for cyanidin 3-O-beta-glucoside (pH 7.5, 30°C, wild-type enzyme) [Osmani 2008]; 1 mM for UDP-beta-D-glucuronate (pH 7.5, 30°C, mutant enzyme I187A) [Osmani 2008]; 1.1 mM for UDP-beta-D-glucuronate (pH 7.5, 30°C, wild-type enzyme) [Osmani 2008]; 1.4 mM for UDP-beta-D-glucuronate (pH 7.5, 30°C, mutant enzyme R25S) [Osmani 2008]; 1.6 mM for UDP-beta-D-glucuronate (pH 7.5, 30°C, mutant enzyme N123A) [Osmani 2008]; 1.9 mM for UDP-beta-D-glucuronate (pH 7.5, 30°C, mutant enzyme L148A) [Osmani 2008]; 2.1 mM for UDP-beta-D-glucuronate (pH 7.5, 30°C, mutant enzyme R25G) [Osmani 2008]; 2.7 mM for UDP-beta-D-glucuronate (pH 7.5, 30°C, mutant enzyme D152A) [Osmani 2008]; 7 mM for UDP-beta-D-glucuronate (pH 7.5, 30°C, mutant enzyme R25K) [Osmani 2008]
kcat in Bellis perennis: 34 s-1 for UDP-D-glucuronate (pH 7.0, cosubstrate: cyanidin-3-O-(6'-O-malonyl-beta-D-glucoside), native enzyme) [Sawada 2005]; 35 s-1 for UDP-D-glucuronate (pH 7.0, cosubstrate: cyanidin-3-O-(6'-O-malonyl-beta-D-glucoside), recombinant enzyme) [Sawada 2005]; relative kcat-values for wild-type enzyme and mutant enzymes [Osmani 2008]
kcat/KM in Bellis perennis: 4.5 mM-1 s-1 for cyanidin-3-O-(6-O-malonyl-beta-D-glucoside) (pH 7.0, native enzyme) [Sawada 2005]; 6.6 mM-1 s-1 for cyanidin-3-O-(6-O-malonyl-beta-D-glucoside) (pH 7.0, recombinant enzyme) [Sawada 2005]; 70.4 mM-1 s-1 for UDP-D-glucuronate (pH 7.0, recombinant enzyme) [Sawada 2005]; 71.4 mM-1 s-1 for UDP-D-glucuronate (pH 7.0, native enzyme) [Sawada 2005]; relative kcat/KM values for wild-type enzyme and mutant enzymes [Osmani 2008]
Specific activity in Bellis perennis: 0.0288 µmol/min/mg [Sawada 2005]
Function in Bellis perennis: physiological function (role of the enzyme in the production of glucuronosylated anthocyanins that are the origin of the red coloration of flowers of Bellis perennis) [Sawada 2005]
Source tissue in Bellis perennis: flower (open red flowers, transcripts of BpUGAT can be specifically detected in red petals) [Sawada 2005]; petal (transcripts of BpUGAT can be specifically detected in red petals, consistent with the role of the enzyme in pigment biosynthesis) [Sawada 2005]
Variants in Bellis perennis: D152A (mutation decreases the activity with cyanidin 3-O-beta-D-glucoside to less than 15% of wild type) [Osmani 2008]; N123A (mutation decreases the activity with cyanidin 3-O-beta-D-glucoside to less than 15% of wild type) [Osmani 2008]; R25G (mutant enzyme exhibits only 0.5% to 2.5% of wild-type activity with UDP-D-glucuronate, but shows a 3fold increase in activity with UDP-D-glucose) [Osmani 2008]; R25K (mutant enzyme exhibits only 0.5% to 2.5% of wild-type activity with UDP-D-glucuronate, but shows a 3fold increase in activity with UDP-D-glucose) [Osmani 2008]; R25S (mutant enzyme exhibits only 0.5% to 2.5% of wild-type activity with UDP-D-glucuronate, but shows a 3fold increase in activity with UDP-D-glucose) [Osmani 2008]
Subunits in Bellis perennis: monomer (1 * 49000, SDS-PAGE) [Sawada 2005]; monomer (1 * 49645, calculated from sequence) [Sawada 2005]
Molecular weight in Bellis perennis: 49000 Da (1 * 49000, SDS-PAGE) [Sawada 2005]; 49645 Da (1 * 49645, calculated from sequence) [Sawada 2005]; 54000 Da (gel filtration) [Sawada 2005]
pH optimum in Bellis perennis: 8 (at 30°C) [Sawada 2005]; 7.5 (assay at) [Osmani 2008]
pH range in Bellis perennis: 6.5-8.5 (active over pH-range 6.5-8.5) [Sawada 2005]
Temperature optimum in Bellis perennis: 35 °C [Sawada 2005]; 30 °C (assay at) [Osmani 2008]
pH stability in Bellis perennis: 7.5 (20°C, native enzyme is stable for 17 h) [Sawada 2005]
Thermal stability in Bellis perennis: 35 °C (stable up to) [Sawada 2005]
Cloning in Bellis perennis: BpUGAT cDNA is expressed under the control of the GAL1 promoter in the Saccharomyces cerevisiae YPH499 cells as a soluble, catalytically active protein [Sawada 2005]; expression in Escherichia coli [Osmani 2008]
Names used in Bellis perennis: BpUGAT [Sawada 2005]; UDP-glucuronic acid:anthocyanidin 3-glucoside 2'-O-beta-glucuronosyltransferase [Sawada 2005]; UDP-glucuronic acid:anthocyanin glucuronosyltransferase [Sawada 2005]; BpUGT94B1 [Osmani 2008]

References:
[Sawada 2005] Sawada, S.; Suzuki, H.; Ichimaida, F.; Yamaguchi, M.A.; Iwashita, T.; Fukui, Y.; Hemmi, H.; Nishino, T.; Nakayama, T. UDP-glucuronic acid:anthocyanin glucuronosyltransferase from red daisy (Bellis perennis) flowers. Enzymology and phylogenetics of a novel glucuronosyltransferase involved in flower pigment biosynthesis (2005), J. Biol. Chem., 280, 899-906.
[Osmani 2008] Osmani, S.A.; Bak, S.; Imberty, A.; Olsen, C.E.; Moller, B.L. Catalytic key amino acids and UDP-sugar donor specificity of a plant glucuronosyltransferase, UGT94B1: molecular modeling substantiated by site-specific mutagenesis and biochemical analyses (2008), Plant Physiol., 148, 1295-1308.